Schematic representation of the flavonoid biosynthetic pathway
Identification of the Flavonoid Hydroxylases from Grapevine and Their Regulation during Fruit Development. Jochen Bogs, et al. Plant Physiol. 2006 Jan;140(1):279-291. PMC1326050, F1

Schematic representation of the flavonoid biosynthetic pathway. Enzymes involved in the pathway shown are CHS, chalcone synthase; CHI, chalcone isomerase; F3′H; F3′5′H; F3H, flavanone-3β-hydroxylase; DFR; LDOX; FLS, flavonol synthase; LAR; ANR; and UFGT. Examples for the different hydroxylation patterns of the flavonoid B-ring are given for naringenin (4′-hydroxylated), eriodictyol (3′,4′-hydroxylated), and pentahydroxyflavone (3′,4′,5′-hydroxylated).
